Type: natural product

Targets:
1. M1 receptor [CHRM1] (antagonist; pKi 6.7-7.1; human; PMID 7925952, 1331410, 1994002)
2. M2 receptor [CHRM2] (antagonist; pKi 7.9-8.4; human; PMID 7925952, 1331410, 9454790, 1994002)
3. M2 receptor [Chrm2] (antagonist; pKi 7.9; rat; PMID 9454790)
4. M3 receptor [CHRM3] (antagonist, non-selective; pKi 6.9-7.2; human; PMID 7925952, 1331410, 1994002)
5. M4 receptor [CHRM4] (antagonist, non-selective; pKi 7.9-8.2; human; PMID 7925952, 1331410, 1994002)
6. M4 receptor [CHRM4] (antagonist; pKi 8.4; human; PMID 29860464)
7. M5 receptor [CHRM5] (antagonist, non-selective; pKi 5.4-6.5; human; PMID 7925952, 1331410, 1994002)

Ligand: himbacine